Category: Static Tremor
Organism: Homo sapiens
Source: DisGeNet, disease

Members (9):
1. ACHE, ADORA2A, ADRB2, ATP7A, CHRM4, CYP2D6, HTR1A, SCN8A, TRH